EC 3.1.3.36: phosphoinositide 5-phosphatase (BRENDA) (part 4 of 4)

Kuehbacher, A.; Dambournet, D.; Echard, A.; Cossart, P.; Pizarro-Cerda, J. Phosphatidylinositol 5-phosphatase oculocerebrorenal syndrome of Lowe protein (OCRL) controls actin dynamics during early steps of Listeria monocytogenes infection (2012), J. Biol. Chem., 287, 13128-13136.
Organisms: Listeria monocytogenes
Function: malfunction (in cells knocked down for OCRL, transfection of enzymatically active EGFP-OCRL-a (but not of a phosphatase-dead enzyme) decreases the levels of intracellular Listeria monocytogenes and of actin associated with invading bacteria); malfunction (inactivation of OCRL by siRNA leads to an increase in the internalization levels of Listeria monocytogenes in HeLa cells. OCRL depletion does not increase but rather decreases the surface expression of the receptor Met); physiological function (by reducing the levels of PI(4,5)P2 and PI(3,4,5)P3 at the plasma membrane, OCRL restricts infection through modulation of actin dynamics at bacterial internalization sites)
Names used: OCRL

Ijuin, T.; Takenawa, T. Regulation of insulin signaling and glucose transporter 4 (GLUT4) exocytosis by phosphatidylinositol 3,4,5-trisphosphate (PIP3) phosphatase, skeletal muscle, and kidney enriched inositol polyphosphate phosphatase (SKIP) (2012), J. Biol. Chem., 287, 6991-6999.
Organisms: Mus musculus
Function: malfunction (in SHIP2 siRNA transfected cells, insulin treatment does not lead to alter the PIP3 level in contrast to SKIP or PTEN silenced cells. Results demonstrate that SHIP2 in contrast to SKIP is not involved in the regulation of insulin signaling in C2C12 cells); malfunction (in SKIP siRNA transfected cells, insulin treatment show an increase in PIP3 compared with control cells. Significant decrease in PI(3,4)P2 level is observed by the silencing of SKIP compared to control cells. PI(3,4)P2 levels are not altered in siRNA-transfected cells. Silencing of SKIP, increases the insulin-dependent recruitment of GLUT4 vesicles to the plasma membrane); metabolism (SKIP controls PIP3 content in an insulin stimulation-dependent manner); physiological function (SKIP negatively regulates insulin signaling and glucose uptake by inhibiting GLUT4 docking and/or fusion to the plasma membrane)
Source tissue: C2C12 cell
Names used: SHIP2; SKIP

Mondal, S.; Subramanian, K.K.; Sakai, J.; Bajrami, B.; Luo, H.R. Phosphoinositide lipid phosphatase SHIP1 and PTEN coordinate to regulate cell migration and adhesion (2012), Mol. Biol. Cell, 23, 1219-1230.
Organisms: Mus musculus
Substrates and products: 1-phosphatidyl-1D-myo-inositol 3,4,5-trisphosphate + H2O -> 1-phosphatidyl-1D-myo-inositol 3,4-bisphosphate + phosphate
Function: malfunction (SHIP1-/- neutrophils are extremely adherent, which results in impaired cell migration. Reduction in cell adhesion can rescue the defect in cell migration in SHIP1-/- neutrophils. Cell adhesion results in excessive Akt activation in SHIP1-/- cells); physiological function (during cell migration SHIP1 acts a negative regulator of PtdIns(3,4,5)P3 formation at the cell-substratum interface, preventing the formation of top-down PtdIns(3,4,5) P3 polarity and facilitating proper cell attachment and detachment during chemotaxis)
Localisation: cytosol; plasma membrane (SHIP1 is localized to the membrane during cell adhesion)
Source tissue: neutrophil
Post-translational modification: phosphoprotein (SHIP1 is localized to the membrane and is tyrosine phosphorylated during cell adhesion)
pH optimum: 7.4 (assay at)
Temperature optimum: 37 °C (assay at)
Names used: SHIP1

Kato, K.; Yazawa, T.; Taki, K.; Mori, K.; Wang, S.; Nishioka, T.; Hamaguchi, T.; Itoh, T.; Takenawa, T.; Kataoka, C.; Matsuura, Y.; Amano, M.; Murohara, T.; Kaibuchi, K. The inositol 5-phosphatase SHIP2 is an effector of RhoA and is involved in cell polarity and migration (2012), Mol. Biol. Cell, 23, 2593-2604.
Organisms: Homo sapiens
Natural substrates and products: SHIP2 interacts with RhoA in a GTP-dependent manner
Function: malfunction (depletion of SHIP2 attenuates cell polarization and migration, which is rescued by wild-type SHIP2 but not by a mutant defective in RhoA binding. In addition, the depletion of SHIP2 impairs the proper localization of phosphatidylinositol 3,4,5-trisphosphate, which is not restored by a mutant defective in RhoA binding); physiological function (SHIP2 restricts PI(3,4,5)P3 localization at the leading edge in migrating cells to thereby control the cell polarity downstream of RhoA)
Source tissue: glioblastoma cell line (U-251)
Variants: D193/E195A (binding activity is much lower compared to wild-type fragment consisting of amino acids 124-314. Binding activity for active RhoA is dramatically reduced compared to wild-type); D223/K224A (binding activity is much lower compared to wild-type fragment consisting of amino acids 124-314); using different fragments of SHIP2 it is shown that the SHIP2-NDELTASH2-4 fragment (124-314 amino acids) is sufficient to bind to RhoA. These results indicate that active RhoA directly interacts with SHIP2 at the N-terminal region between the SH2 and catalytic domains
Names used: SHIP2

Mills, S.J.; Silvander, C.; Cozier, G.; Tresaugues, L.; Nordlund, P.; Potter, B.V. Crystal Structures of type-II inositol polyphosphate 5-phosphatase INPP5B with synthetic inositol polyphosphate surrogates reveal new mechanistic insights for the inositol 5-phosphatase family (2016), Biochemistry, 55, 1384-1397 .
Organisms: Homo sapiens
Protein: INPP5B (P32019)
Substrates and products: 1D-myo-inositol 1,3,4,5-tetrakisphosphate + H2O -> 1D-myo-inositol 1,3,4-trisphosphate + phosphate
Inhibitors (-): benzene 1,2,3-trisphosphate; benzene 1,2,4,5-tetrakisphosphate
IC50: 0.0063 mM for benzene 1,2,4,5-tetrakisphosphate (pH 7.5, 30°C); 0.0335 mM for benzene 1,2,3-trisphosphate (pH 7.5, 30°C)
Crystal structure: in complex with biphenyl 3,3',4,4',5,5'-hexakisphosphate, to 2.89 A resolution. One inhibitor pole locates in the phospholipid headgroup binding site and the second solvent-exposed ring binds to the His-Tag of another INPP5B molecule, while a molecule of inorganic phosphate is also present in the active site. In complex with benzene 1,2,4,5-tetrakisphosphate, to 2.9 A resolution. Conserved residues among the 5-phosphatase family mediate interactions with the inhibitors similar to those with the polar groups present in positions 1, 4, 5, and 6 on the inositol ring of the substrate. 5-Phosphatase specificity most likely resides in the variable zone located close to the 2- and 3-positions of the inositol ring
Cloning: expression in Escherichia coli
Names used: INPP5B

Kume, A.; Kawase, K.; Komenoi, S.; Usuki, T.; Takeshita, E.; Sakai, H.; Sakane, F. The pleckstrin homology domain of diacylglycerol kinase eta strongly and selectively binds to phosphatidylinositol 4,5-bisphosphate (2016), J. Biol. Chem., 291, 8150-8161 .
Organisms: Homo sapiens
Substrates and products: 1-phosphatidyl-1D-myo-inositol 4,5-bisphosphate + H2O -> 1-phosphatidyl-1D-myo-inositol 4-phosphate + phosphate (best substrate)
Subunits: x * 35000, GST-tagged enzyme, SDS-PAGE
Cloning: expressed in Escherichia coli BL21(DE3) cells
Names used: DGKeta; type II diacylglycerol kinase eta

Chen, D.; Yang, C.; Liu, S.; Hang, W.; Wang, X.; Chen, J.; Shi, A. SAC-1 ensures epithelial endocytic recycling by restricting ARF-6 activity (2018), J. Cell Biol., 217, 2121-2139 .
Organisms: Caenorhabditis elegans
Natural substrates and products: 1-phosphatidyl-1D-myo-inositol 4,5-bisphosphate + H2O -> 1-phosphatidyl-1D-myo-inositol 4-phosphate + phosphate
Function: malfunction (enzyme depletion exclusively impairs apical secretory transport in intestinal epithelia. Enzyme loss leads to increased phosphatidylinositol 4,5-bisphosphate levels and overaccumulation of actin structures as well as intracellular accumulation of ARF-6 and UNC-16); metabolism (the interaction of the enzyme with ARF-6 curbs ARF-6 activity by limiting the access of ARF-6(GDP) to its guanine nucleotide exchange factor, BRIS-1)
Localisation: endosome
Subunits: x * 96000, GST-tagged enzyme, SDS-PAGE
Names used: phosphoinositide phosphatase; SAC-1

Plotnikova, O.; Seo, S.; Cottle, D.; Conduit, S.; Hakim, S.; Dyson, J.; Mitchell, C.; Smyth, I. INPP5E interacts with AURKA, linking phosphoinositide signaling to primary cilium stability (2015), J. Cell Sci., 128, 364-372 .
Organisms: Mus musculus
Protein: Inpp5e (Q9JII1) (isoform INPP5E)
Function: physiological function (isoform INPP5E directly interacts with AURKA, a centrosomal kinase that regulates mitosis and ciliary disassembly. The interaction is important for the stability of primary cilia. AURKA phosphorylates INPP5E and thereby increases its 5-phosphatase activity, which in turn promotes transcriptional downregulation of AURKA, partly through an AKT-dependent mechanism)
Post-translational modification: phosphoprotein (centrosomal kinase AURKA phosphorylates INPP5E and thereby increases its 5-phosphatase activity)
Names used: INPP5E

Cestari, I.; McLeland-Wieser, H.; Stuart, K. Nuclear phosphatidylinositol 5-phosphatase is essential for allelic exclusion of variant surface glycoprotein genes in trypanosomes (2019), Mol. Cell. Biol., 39, e00395-18 .
Organisms: Trypanosoma brucei
Substrates and products: 1-phosphatidyl-1D-myo-inositol 3,4,5-triphosphate + H2O -> 1-phosphatidyl-1D-myo-inositol 3,4-bisphosphate + phosphate; 1-phosphatidyl-1D-myo-inositol 4,5-bisphosphate + H2O -> 1-phosphatidyl-1D-myo-inositol 4-phosphate + phosphate
KM: 0.0316 mM for 1-phosphatidyl-1D-myo-inositol 4,5-bisphosphate (mutant D360A/N362A, pH not specified in the publication, temperature not specified in the publication); 0.0738 mM for 1-phosphatidyl-1D-myo-inositol 4,5-bisphosphate (wild-type, pH not specified in the publication, temperature not specified in the publication); 0.088 mM for 1-phosphatidyl-1D-myo-inositol 3,4,5-triphosphate (wild-type, pH not specified in the publication, temperature not specified in the publication)
kcat: 28.2 s-1 for 1-phosphatidyl-1D-myo-inositol 4,5-bisphosphate (mutant D360A/N362A, pH not specified in the publication, temperature not specified in the publication); 57.5 s-1 for 1-phosphatidyl-1D-myo-inositol 3,4,5-triphosphate (wild-type, pH not specified in the publication, temperature not specified in the publication); 140.5 s-1 for 1-phosphatidyl-1D-myo-inositol 4,5-bisphosphate (wild-type, pH not specified in the publication, temperature not specified in the publication)
kcat/KM: 653 mM-1 s-1 for 1-phosphatidyl-1D-myo-inositol 3,4,5-triphosphate (wild-type, pH not specified in the publication, temperature not specified in the publication); 892 mM-1 s-1 for 1-phosphatidyl-1D-myo-inositol 4,5-bisphosphate (mutant D360A/N362A, pH not specified in the publication, temperature not specified in the publication); 1900 mM-1 s-1 for 1-phosphatidyl-1D-myo-inositol 4,5-bisphosphate (wild-type, pH not specified in the publication, temperature not specified in the publication)
Function: physiological function (nuclear phosphatidylinositol 5-phosphatase (PIP5Pase) interacts with repressor activator protein RAP1 in a multiprotein complex and functions in the control of variant surface glycoprotein allelic exclusion. RAP1 binds PIP5Pase substrate phosphatidylinositol 3,4,5-trisphosphate and catalytic mutation of PIP5Pase results in simultaneous transcription of variant surface glycoproteins from all telomeric expression sites and from silent subtelomeric variant surface glycoprotein arrays. PIP5Pase and RAP1 bind to telomeric expression sites, especially at 70-bp repeats and telomeres, and their binding is altered by PIP5Pase inactivation or knockdown)
Localisation: nucleus
Variants: D360A/N362A (significant decrease in catalytic activity)
Names used: tb927.11.6270

Keum, D.; Kruse, M.; Kim, D.I.; Hille, B.; Suh, B.C. Phosphoinositide 5- and 3-phosphatase activities of a voltage-sensing phosphatase in living cells show identical voltage dependence (2016), Proc. Natl. Acad. Sci. USA, 113, E3686-E3695 .
Organisms: Danio rerio
Protein: B3IUN7
Substrates and products: quantitation of voltage dependent 5- and 3-phosphatase subreactions against endogenous substrates. 3-Phosphatase activity against phosphatidylinositol 3,4,5-trisphosphate, reaction of EC 3.1.3.67, is 55fold slower than 5-phosphatase activity against phosphatidylinositol 4,5-bisphosphate, reaction of EC 3.1.3.36; phosphatidylinositol 3,4,5-trisphosphate + H2O -> phosphatidylinositol 4,5-bisphosphate + phosphate; phosphatidylinositol 4,5-bisphosphate + H2O -> phosphatidylinositol 4-phosphate + phosphate
Names used: Voltage-sensing phosphoinositide phosphatase; VSP

Guo, T.; Chen, H.C.; Lu, Z.Q.; Diao, M.; Chen, K.; Dong, N.Q.; Shan, J.X.; Ye, W.W.; Huang, S.; Lin, H.X. A SAC phosphoinositide phosphatase controls rice development via hydrolyzing PI4P and PI(4,5)P2 (2020), Plant Physiol., 182, 1346-1358.
Organisms: Oryza sativa Japonica Group
Protein: A0A0P0VK98
Function: malfunction (inactivation of GH1 results in massive accumulation of both phosphatidylinositol 4-phosphate and phosphatidylinositol 4,5-bisphosphate, while excessive GH1 causes their depletion. Superabundant phosphatidylinositol 4-phosphate and phosphatidylinositol 4,5-bisphosphate could both disrupt actin cytoskeleton organization and suppress cell elongation. Overaccumulation of phosphatidylinositol 4,5-bisphosphate resulting from dysfunction of SAC phosphatase possibly perturbs Arp2/3 complex-mediated actin polymerization, thereby disordering cell development); physiological function (degrades PI4P and PI(4,5)P2 within the endoplasmic reticulum)
Localisation: endoplasmic reticulum
Names used: GH1; GRAIN NUMBER AND PLANT HEIGHT1; Os02g0554300